# Plg
Organism: Mus musculus
Protein name: Plasminogen

Receptors in cell-cell communication lists:
1. Plgrkt (Plasminogen receptor (KT)): listed by Baccin 2020, Cain 2020, CellTalkDB, ConnectomeDB2025, LIANA mouse consensus, OmniPath ligrecextra, Skelly 2018, Yuzwa 2016; inferred from the human pair; secreted ligand; curators' verdict: not expressed; PMID 24529725, 19897580, 25568918
2. F2r (Proteinase-activated receptor 1): listed by Baccin 2020, Cain 2020, ConnectomeDB2025, LIANA mouse consensus, NicheNet v1, OmniPath ligrecextra, Skelly 2018; inferred from the human pair; predicted; stimulation; secreted ligand; curators' verdict: not expressed; PMID 10978167
3. F2rl1 (Proteinase-activated receptor 2): listed by Baccin 2020, Cain 2020, ConnectomeDB2025, LIANA mouse consensus, NicheNet v1, OmniPath ligrecextra, Skelly 2018; inferred from the human pair; predicted; stimulation; secreted ligand; curators' verdict: not expressed; PMID 10978167, 9020112, 12604689
4. F3 (Tissue factor): listed by Baccin 2020, Cain 2020, ConnectomeDB2025, LIANA mouse consensus, NicheNet v1, Skelly 2018; inferred from the human pair; predicted; secreted ligand; curators' verdict: not expressed; PMID 9490681
5. Itga9 (Integrin alpha-9): listed by Cain 2020, ConnectomeDB2025, LIANA mouse consensus, NicheNet v1, OmniPath ligrecextra, Skelly 2018; inferred from the human pair; stimulation; PMID 15247268
6. Itgb1 (Integrin beta-1): listed by Cain 2020, ConnectomeDB2025, LIANA mouse consensus, NicheNet v1, OmniPath ligrecextra, Skelly 2018; inferred from the human pair; stimulation; PMID 15247268
7. Plaur (Urokinase plasminogen activator surface receptor): listed by Cain 2020, CellTalkDB, LIANA mouse consensus, NicheNet v1, OmniPath ligrecextra, Skelly 2018; predicted; inhibition; PMID 10092105
8. Igf2r (Cation-independent mannose-6-phosphate receptor): listed by CellTalkDB, ConnectomeDB2025, LIANA mouse consensus, OmniPath ligrecextra; inferred from the human pair; PMID 21273553, 12189157
9. Itgb2 (Integrin beta-2): listed by Cain 2020, CellTalkDB, LIANA mouse consensus, Skelly 2018; PMID 25261488
10. F2rl3 (Proteinase-activated receptor 4): listed by CellChatDB v2, LIANA mouse consensus, OmniPath ligrecextra; PARs signalling; secreted signaling; KEGG: mmu04080; stimulation
11. Flt1 (Vascular endothelial growth factor receptor 1): listed by Cain 2020, LIANA mouse consensus, Skelly 2018
12. Itgam (Integrin alpha-M): listed by Cain 2020, LIANA mouse consensus, Skelly 2018
13. F2rl2 (Proteinase-activated receptor 3): listed by LIANA mouse consensus, OmniPath ligrecextra; stimulation
14. Lrp2 (Low-density lipoprotein receptor-related protein 2): listed by Baccin 2020, CellTalkDB; secreted ligand; curators' verdict: not expressed; PMID 7673355, 10073957
15. Pard3 (Partitioning defective 3 homolog): listed by CellChatDB v2, LIANA mouse consensus; PARs signalling; secreted signaling; KEGG: mmu04080
16. A0A0R4J088: listed by OmniPath ligrecextra; PMID 9490681
17. A0A0R4J0A4: listed by OmniPath ligrecextra; PMID 32196115
18. Anxa2 (Annexin A2): listed by ConnectomeDB2025; inferred from the human pair; PMID 12724354
19. Cdh1 (Cadherin-1): listed by NicheNet v1; predicted
20. D3YYP8: listed by OmniPath ligrecextra; PMID 32196115
21. E9Q604: listed by OmniPath ligrecextra; PMID 32196115
22. Eno1 (Alpha-enolase): listed by ConnectomeDB2025; inferred from the human pair; PMID 19182206
23. G3XA13: listed by OmniPath ligrecextra; stimulation
24. Itgad+Itgb2: listed by Baccin 2020; ecm ligand; curators' verdict: correct; PMID 16988024
25. Meltf (Melanotransferrin): listed by ConnectomeDB2025; inferred from the human pair; PMID 15936756
26. Met (Hepatocyte growth factor receptor): listed by NicheNet v1; predicted
27. Q3U1U4: listed by OmniPath ligrecextra; PMID 32196115